MIR549A (Homo sapiens): relations recorded in Comparative Toxicogenomics Database

MIR549A is affected by arsenite(3-) [PMID 22728250]; benzo[a]pyrene [PMID 27901495]; chromium(6+) [PMID 35101437]; isoprene [PMID 31765140]; sodium arsenite [PMID 34032870].